SEED subsystem: Teicoplanin-resistance in Staphylococcus

Brandenberger M., Tschierske M., Giachino P., Wada A., Berger-Baechi B. 2000. "Inactivation of a novel three-cistronic operon tcaR-tcaA-tcaB increases teicoplanin resistance in Staphylococcus aureus." Biochim. Biophys. Acta 1523:135-139